# PTS system, N-acetylgalactosamine-specific II component
KEGG module M00277
Type: Structural complex
This entry has been withdrawn from the current release.

## Required orthologs, block by block
1) complex of N-acetylgalactosamine PTS system EIIA component (agaF, K02744) + N-acetylgalactosamine PTS system EIIB component (agaV, K02745) + N-acetylgalactosamine PTS system EIIC component (agaW, K02746) + N-acetylgalactosamine PTS system EIID component (agaE, K02747) Genes: E. coli agaV.

## Logical definition
K02744+K02745+K02746+K02747
